Pathway figure: A model of mamiRs and JNK/MAPK signaling forming a double-negative feedback regulatory network in skeletal muscle development
Paper: Inhibition of the JNK/MAPK signaling pathway by myogenesis-associated miRNAs is required for skeletal muscle development. Shu-Juan Xie, et al. Cell Death Differ. 2018 Sep;25(9):1581-1597. PMC6143622, F8
Possible Homo sapiens genes, matched automatically to the figure's text: MAPK8, MAPK9, MAPK10, MAP3K1, MAP3K2, MAP2K7, JUN, JUNB, JUND, MYOD1

Caption: A model of mamiRs and JNK/MAPK signaling forming a double-negative feedback regulatory network in skeletal muscle development. a In undifferentiated myoblasts, when JNK/MAPK signaling is activated, it phosphorylates its downstream effector c-Jun. P-c-Jun enters into the nucleus, and together with Fos or ATF family proteins forms a demeric compound that called AP-1 that can could inhibit MyoD transcription, therefore, blocking differentiation. b In differentiated muscle, the activity of JNK/MAPK signaling is attenuated because its key factors are targeted by mamiRs (miR-1a-3p, 133a-3p, 133b-3p, 206-3p, 128-3p, and 351-5p), c-Jun is rarely phosphorylated, so forms less AP-1 compound in nucleus and turns on MyoD transcription, activating the transcription of mamiR genes. In turn, mature mamiRs further repress the JNK/MAPK signaling, forming a double-negative feedback regulatory network in skeletal muscle development
